Curated chemical-gene interactions, Comparative Toxicogenomics Database
Organism: Homo sapiens

The compound results in decreased activity of protein:
- PDE4B (PMID 21854221)

Interactions in context:
- the compound inhibits the reaction [Lipopolysaccharides results in increased expression of PDE4B mRNA] (PMID 21854221)
- [the compound results in decreased activity of PDE4B protein] which results in increased abundance of Cyclic AMP (PMID 21854221)
- the compound inhibits the reaction [Lipopolysaccharides results in increased expression of PTGS2 protein] (PMID 21854221)
- the compound inhibits the reaction [Lipopolysaccharides results in increased expression of TNF protein] (PMID 21854221)

Compound: Bresol (MeSH C570562)
